Reaction: NH3 + Acrylate <-> H2O + Acrylamide (SABIO-RK)
Pathways: Microbial metabolism in diverse environments; Styrene degradation
KEGG Reaction: R05551
MetaNetX Reaction: MNXR95816
Rhea Reaction: 34369
MetaCyc Reaction: R311-RXN

Pseudomonas aeruginosa: amidase (EC 3.5.1.4).
  Acrylamide + H2O => NH3 + Acrylate; rate law Michaelis-Menten; recombinant; pH 7.2, 25 °C; Km(Acrylamide) 0.0033 ± 0.0001 M, Vmax 0.001563 ± 1.033e-05 mol s^-1 g^-1, concentration(Acrylamide) 0 to 0.1 M, kcat 59.4 ± 0.0004 s^-1, kcat/Km(Acrylamide) 1.81e+04 ± 0.9 M^-1 s^-1
  H2O + Acrylamide => Acrylate + NH3; rate law Michaelis-Menten; recombinant; pH 7.2, 25 °C; concentration(Acrylamide) 0 to 0.1 M, kcat 44.78 ± 0.002 s^-1, kcat/Km(Acrylamide) 1.65e+04 ± 0.6 M^-1 s^-1, Km(Acrylamide) 0.0027 ± 0.0002 M, Vmax 0.001179 ± 4.117e-05 mol s^-1 g^-1
  Acrylamide + H2O => NH3 + Acrylate; rate law Michaelis-Menten; recombinant; pH 7.2, 25 °C; Km(Acrylamide) 0.0112 ± 0.0002 M, concentration(Acrylamide) 0 to 0.1 M, kcat 64.04 ± 0.003 s^-1, kcat/Km(Acrylamide) 5700 ± 0.2 M^-1 s^-1, Vmax 0.001685 ± 8.183e-05 mol s^-1 g^-1
  Acrylamide + H2O => Acrylate + NH3; rate law Michaelis-Menten; recombinant; pH 7.2, 25 °C; concentration(Acrylamide) 0 to 0.1 M, Vmax 0.00161 ± 1.1e-05 mol s^-1 g^-1, Km(Acrylamide) 0.0101 ± 0.0003 M, kcat/Km(Acrylamide) 6100 ± 0.1 M^-1 s^-1, kcat 61.18 ± 0.0004 s^-1
  Acrylamide + H2O => NH3 + Acrylate; rate law Michaelis-Menten; recombinant; pH 7.2, 25 °C; kcat 77.29 s^-1, Km(Acrylamide) 0.00972 M, Vmax 0.002034 mol s^-1 g^-1, kcat/Km(Acrylamide) 7950 M^-1 s^-1, concentration(Hydroxylamine) 0.005 M, concentration(Acrylamide) 0 to 0.1 M
  Acrylamide + H2O => Acrylate + NH3; rate law Michaelis-Menten; recombinant; pH 7.2, 25 °C; Km(Acrylamide) 0.0104 M, concentration(Hydroxylamine) 0.02 M, Vmax 0.001968 mol s^-1 g^-1, concentration(Acrylamide) 0 to 0.1 M, kcat 74.75 s^-1, kcat/Km(Acrylamide) 7210 M^-1 s^-1
  Acrylamide + H2O => NH3 + Acrylate; rate law Michaelis-Menten; recombinant; pH 7.2, 25 °C; kcat/Km(Acrylamide) 8760 M^-1 s^-1, concentration(Acrylamide) 0 to 0.1 M, Km(Acrylamide) 0.00862 M, Vmax 0.001968 mol s^-1 g^-1, concentration(Hydroxylamine) 0.005 M, kcat 74.76 s^-1
  Acrylamide + H2O => Acrylate + NH3; rate law Michaelis-Menten; recombinant; pH 7.2, 25 °C; concentration(Hydroxylamine) 0.02 M, Vmax 0.001879 mol s^-1 g^-1, kcat/Km(Acrylamide) 7330 M^-1 s^-1, Km(Acrylamide) 0.00977 M, kcat 71.4 s^-1, concentration(Acrylamide) 0 to 0.1 M